octanoic acid
Apis mellifera, Comparative Toxicogenomics Database, MeSH C031492

Octanoic acid results in increased activity of protein:
- HSTRPA (PMID 29445768)

Interactions in context:
- [octanoic acid results in increased activity of HSTRPA protein] which results in increased uptake of Calcium (PMID 29445768)
